Regulatory mechanism of AIM2 in tumor cell proliferation and migration
The role of AIM2 in inflammation and tumors. Dalang Yu, et al. Front Immunol. 2024;15(NA). PMC11588630, F4

Regulatory mechanism of AIM2 in tumor cell proliferation and migration. In terms of inhibiting tumors: AIM2 causes inflammation through the inflammasome signaling pathway, recruits CD11b+ cell infiltration, and inhibits tumor progression; AIM2 can also inhibit tumor cell proliferation, invasion, and migration by inactivating the PI3K/AKT/mTOR signaling pathway and Notch signaling pathway, inhibiting DNA-PK mediated AKT activation, inhibiting intestinal cell proliferation, and regulating intestinal microbiota. In terms of promoting tumors: AIM2 activates NF-κB and STAT1 signaling through inflammasome signaling, promotes EMT progression and enhances PD-L1 expression, or inhibits the anti-tumor effect of p53 protein, or enhances PD-L1 expression through JAK/STAT3 signaling, and then suppresses T cells to promote tumor cell escape, or interacts with EB1 or through FOXO3a-ACSL4 axis regulation, ultimately promoting tumor proliferation and migration

Text mining of the figure suggests these Homo sapiens genes: AIM2, MTOR, STAT3
